# PCSK9 mutation
KEGG variant 255738v1, Homo sapiens
Type: 
Gene: PCSK9  proprotein convertase subtilisin/kexin type 9

Variations:
  mutations; OmimVar: 607786

Networks:
  APOB-LDLR signaling (nt06320)
  Mutation-activated PCSK9 to PCSK9-mediated LDLR degradation (N00337)

References:
  Wu NQ and Li JJ. PCSK9 gene mutations and low-density lipoprotein cholesterol. Clin Chim Acta 431:148-53 (2014) doi:10.1016/j.cca.2014.01.043
  De Castro-Oros I et al. The genetic basis of familial hypercholesterolemia: inheritance, linkage, and mutations. Appl Clin Genet 3:53-64 (2010) doi:10.2147/TACG.S8285
  Abifadel M et al. Mutations in PCSK9 cause autosomal dominant hypercholesterolemia. Nat Genet 34:154-6 (2003) doi:10.1038/ng1161
